coq8b (ZFIN:ZDB-GENE-060503-803)
GO-CAM causal activity model. Organism: Danio rerio.

Annotated activities:
- coq8b acts causally upstream of or within podocyte development [mutant phenotype: PMID 24270420]
- coq8b acts causally upstream of or within glomerular basement membrane development [mutant phenotype: PMID 24270420]